Variant: TUBB1 mutation
KEGG variant 81027v1, Homo sapiens
Type: Loss of function
Gene: TUBB1  tubulin beta-1 chain

[Variations]
  mutations; OmimVar: 612901

[Networks]
  Regulation of kinetochore-microtubule interactions (nt06515)
  Cytoskeleton in neurons (nt06541)

[Diseases]
  Macrothrombocytopenia (H01740)

[References]
  Kunishima S et al. Mutation of the beta1-tubulin gene associated with congenital macrothrombocytopenia affecting microtubule assembly. Blood 113:458-61 (2009) PMID:18849486
